# E-64
KEGG compound C01341
Also called: Proteinase inhibitor E 64

## Properties
Formula: C15H27N5O5
Exact mass: 357.2012
Mol weight: 357.41

## Cross-references
CAS: 66701-25-5
PubChem: 4546
ChEBI: 30270
J-GLOBAL: J22.188K
